# Prolintane hydrochloride (USAN)
KEGG drug D05623

## Properties
* Formula: C15H23N. HCl
* Exact mass: 253.1597
* Mol weight: 253.81

## Efficacy
* Antidepressant, Stimulant (central)

## Classification
* Anatomical Therapeutic Chemical (ATC) classification > N NERVOUS SYSTEM > N06 PSYCHOANALEPTICS > N06B PSYCHOSTIMULANTS, AGENTS USED FOR ADHD AND NOOTROPICS > N06BX Other psychostimulants and nootropics > N06BX14 Prolintane

## Comment
* ATC code: N06BX14

## Cross-references
* CAS: 1211-28-5
* PubChem: 47207286
* LigandBox: D05623
* J-GLOBAL: J327.462D
